MNXR162496: 3-Hydroxyacyl Coenzyme A Dehydrogenase

Reaction: NADH (MNXM10) + 3-Oxo-(2S)-Methylisocapryloyl Coenzyme A (MNXM1101993) + H(+) (MNXM1) = 3(S)-hydroxy-2(S),6-dimethyl-heptanoyl-CoA (MNXM744496) + NAD(+) (MNXM8)
Mass and charge balanced.

The same reaction in each source database:
- BiGG RE3178M (3-Hydroxyacyl Coenzyme A Dehydrogenase): H+ + Nicotinamide adenine dinucleotide - reduced + 3-Oxo-(2S)-Methylisocapryloyl Coenzyme A = Nicotinamide adenine dinucleotide + 3(S)-Hydroxy-2(S),6-Dimethyl-Heptanoyl Coenzyme A
